Nifedipine
Bos taurus, Comparative Toxicogenomics Database, MeSH D009543

Interactions in context:
- Nifedipine inhibits the reaction [ADCYAP1 protein modified form results in increased secretion of Catecholamines] (PMID 12183654)
- Nifedipine inhibits the reaction [8-Bromo Cyclic Adenosine Monophosphate results in increased expression of PENK mRNA] (PMID 2435729)
- Nifedipine inhibits the reaction [Colforsin results in increased expression of PENK mRNA] (PMID 2435729)
- Nifedipine inhibits the reaction [Nicotine results in increased expression of PENK mRNA] (PMID 2435729)
- Nifedipine inhibits the reaction [3-Pyridinecarboxylic acid, 1,4-dihydro-2,6-dimethyl-5-nitro-4-(2-(trifluoromethyl)phenyl)-, Methyl ester promotes the reaction [PTH protein results in increased uptake of Cadmium]] (PMID 7524195)
- Nifedipine inhibits the reaction [PTH protein results in increased uptake of Cadmium] (PMID 7524195)

Effects on cell and tissue processes:
- Nifedipine inhibits the reaction [Acetylcholine results in increased positive regulation of catecholamine secretion], in Adrenal Medulla, Chromaffin Cells, Cells, Cultured (PMID 12183654)
- Nifedipine inhibits the reaction [Potassium Chloride results in increased positive regulation of catecholamine secretion], in Adrenal Medulla, Chromaffin Cells, Cells, Cultured (PMID 12183654)
- Nifedipine inhibits the reaction [Acetylcholine results in increased positive regulation of cytosolic calcium ion concentration], in Adrenal Medulla, Chromaffin Cells, Cells, Cultured (PMID 12183654)
- Nifedipine inhibits the reaction [ADCYAP1 protein modified form results in increased positive regulation of cytosolic calcium ion concentration], in Adrenal Medulla, Chromaffin Cells, Cells, Cultured (PMID 12183654)
- Nifedipine inhibits the reaction [Potassium Chloride results in increased positive regulation of cytosolic calcium ion concentration], in Adrenal Medulla, Chromaffin Cells, Cells, Cultured (PMID 12183654)
